Dihydrosanguinarine (cpd03087) in ModelSEED biochemistry

formula C20H15NO4, charge 0, mass 333.0; SMILES CN1Cc2c(ccc3c2OCO3)-c2ccc3cc4c(cc3c21)OCO4; InChIKey CIUHLXZTZWTVFL-UHFFFAOYSA-N

Synonyms: 13, 14-dihydro-13-methyl-[1, 3]benzodioxolo[5, 6-c]-1, 3-dioxolo[4, 5-i]phenanthridine; 13,14-Dihydro-13-methyl-[1,3]benzodioxolo[5,6-c]-1,3-dioxolo[4,5- i]phenanthridine; 13,14-Dihydro-13-methyl-[1,3]benzodioxolo[5,6-c]-1,3-dioxolo[4,5-i]phenanthridine; 13,14-dihydro-13-methyl-[1,3]benzodioxolo[5,6-c]-1,3-dioxolo[4,5-i]phenanthridine; 13-methyl-13,14-dihydro-2H,10H-[1,3]dioxolo[4,5-i][1,3]dioxolo[4',5':4,5]benzo[1,2-c]phenanthridine; dihydroavicine

KEGG C05191; MetaCyc DIHYDROSANGUINARINE; ChEBI 17209

Formed in:
- 6-Hydroxyprotopine => 2 H2O + Dihydrosanguinarine (rxn03216)
- 6-Hydroxyprotopine <=> Dihydrosanguinarine (rxn06767)
- Sanguinarine + NADH-P-OR-NOP <=> Dihydrosanguinarine + NAD-P-OR-NOP (rxn25471)
- NADPH + Sanguinarine <=> NADP + Dihydrosanguinarine (rxn37409)
- NADH + Sanguinarine <=> NAD + Dihydrosanguinarine (rxn37410)
Consumed in:
- NADPH + O2 + H+ + Dihydrosanguinarine => H2O + NADP + 10-Hydroxydihydrosanguinarine (rxn03217, EC 1.14.13.56)
- O2 + H+ + Dihydrosanguinarine => H2O2 + Sanguinarine (rxn03218, EC 1.5.3.12)
- O2 + Dihydrosanguinarine + Reduced flavin <=> H2O + Flavin (rxn47517, EC 1.14.14.100)
- O2 + Dihydrosanguinarine + reduced [NADPH--hemoprotein reductase] <=> H2O + H+ + 10-Hydroxydihydrosanguinarine + oxidized [NADPH--hemoprotein reductase] (rxn48623)